Pathway figure: Intrinsic (mitochondrial) and extrinsic (death-receptor mediated) apoptotic pathways
Paper: Retinal Ganglion Cell Degeneration in Glaucoma: Systematic Review. Masuma Firoz, et al. Bioengineering (Basel). 2026 May;13(5). PMC13203952, F11

Caption: Diagram of the intrinsic (mitochondrial) and extrinsic (death-receptor mediated) apoptotic pathways. Both pathways converge upon effector caspase activation and retinal ganglion cell apoptosis. Created in BioRender. Shome, N. (2026) https://BioRender.com/3nrsxgp. Abbreviations: RGC: retinal ganglion cell; FasL: Fas ligand; TNF-α: tumor necrosis factor α; MOMP: mitochondrial outer membrane permeabilization
